HELLS (helicase, lymphoid-specific)
Signalling relations curated in SPIKE. Organism: Homo sapiens.

- Downstream: HELLS activates (+) DNMT3 by physical interaction, acting on DNMT3L [Myant 2008, PMID 17967891]
- Downstream: HELLS activates (+) DNMT1 by physical interaction [Myant 2008, PMID 17967891]
- Downstream: HELLS inhibits (-) HOXC8 by transcription regulation [Tao 2010, PMID 20161795]
- Downstream: HELLS inhibits (-) HOXC6 by transcription regulation [Tao 2010, PMID 20161795]
- Interacts with: MAGEA6 (Y2H) [PMID 17145710, 17353931]; CIAO1 (Y2H) [PMID 17145710, 17353931]